Reaction: adenosine 3',5'-bisphosphate + Castasterone-Sulfates = 3'-phosphoadenylyl sulfate + castasterone
Not balanced or not checked.
Compounds:
- adenosine 3',5'-bisphosphate (MNXM1103458; chebi:58343), C10H11N5O10P2, charge -4, SMILES NC1=NC=NC2=C1N=CN2[C@@H]1O[C@H](COP(=O)([O-])[O-])[C@@H](OP(=O)([O-])[O-])[C@H]1O
- Castasterone-Sulfates (MNXM16586; seedM:cpd26681), C28H44O5*4, charge 0, SMILES [*]O[C@H]([C@@H](C)[C@H]1CC[C@H]2[C@@H]3CC(=O)[C@H]4C[C@H](O[*])[C@H](O[*])C[C@]4(C)[C@H]3CC[C@]12C)[C@H](O[*])[C@@H](C)C(C)C
- 3'-phosphoadenylyl sulfate (MNXM1104555; chebi:58339), C10H11N5O13P2S, charge -4, SMILES NC1=NC=NC2=C1N=CN2[C@@H]1O[C@H](COP(=O)([O-])OS(=O)(=O)[O-])[C@@H](OP(=O)([O-])[O-])[C@H]1O
- castasterone (MNXM736443; chebi:23051), C28H48O5, charge 0, SMILES CC(C)[C@H](C)[C@@H](O)[C@H](O)[C@@H](C)[C@H]1CC[C@H]2[C@@H]3CC(=O)[C@H]4C[C@H](O)[C@H](O)C[C@]4(C)[C@H]3CC[C@]12C

The same reaction in each source database:
- ModelSEED: 3-phosphoadenylylsulfate + Castasterone = Adenosine 3-5-bisphosphate + Castasterone-Sulfates

Names: RXN-10876.c

Source identifiers: ModelSEED rxn21174
MetaNetX MNXR175856
